Organism: Coxiella burnetii (strain CbuK_Q154) (Coxiella burnetii (strain Q154))

Sub-pathway: D-glycero-alpha-D-manno-heptose 7-phosphate and D-glycero-beta-D-manno-heptose 7-phosphate from sedoheptulose 7-phosphate
Step 1 of 1: Phosphoheptose isomerase, gene gmhA (CbuK_0264), UniProt B6J4R0, EC 5.3.1.28
  2 D-sedoheptulose 7-phosphate = D-glycero-alpha-D-manno-heptose 7-phosphate + D-glycero-beta-D-manno-heptose 7-phosphate [RHEA:27489]
  Cofactors: Zn(2+)
  Location: Cytoplasm
  Evidence for the pathway: by sequence model

Pathway: D-glycero-D-manno-heptose 7-phosphate biosynthesis (carbohydrate biosynthesis) in Coxiella burnetii (strain CbuK_Q154) (Coxiella burnetii (strain Q154)).
